Organism: Homo sapiens

Regulation collected from pathway and interaction resources:
- AR (Androgen receptor) regulates transcription of [this gene product] [HTRIdb; PMID 20610535]
- FOXP3 (Forkhead box protein P3) regulates transcription of [this gene product] [HTRIdb; PMID 20554955]
- Binding partners, no direction known: SLC15A4 [HINT, IntAct; PMID 32433612, 33961781, 37863913, 28514442]

Intercellular roles and location: intracellular

Target: TASL
Identifier: Q9HAI6
Protein name: TLR adapter interacting with SLC15A4 on the lysosome